Organism: Clostridium botulinum (strain ATCC 19397 / Type A)

Member: Fructose-1,6-bisphosphatase class 3, gene fbp (CLB_0556), UniProt A7FRC9, EC 3.1.3.11
  beta-D-fructose 1,6-bisphosphate + H2O = beta-D-fructose 6-phosphate + phosphate [RHEA:11064]
  Cofactors: Mn(2+)
  Evidence for the pathway: by sequence model
Member: Glucose-6-phosphate isomerase, gene pgi (CLB_3335), UniProt A7FYM5, EC 5.3.1.9
  alpha-D-glucose 6-phosphate = beta-D-fructose 6-phosphate [RHEA:11816]
  Location: Cytoplasm
  Function: Catalyzes the reversible isomerization of glucose-6-phosphate to fructose-6-phosphate.
  Evidence for the pathway: by sequence model
Member: Triosephosphate isomerase, gene tpiA (CLB_0269), UniProt A7FQN8, EC 5.3.1.1
  D-glyceraldehyde 3-phosphate = dihydroxyacetone phosphate [RHEA:18585]
  Location: Cytoplasm
  Function: Involved in the gluconeogenesis. Catalyzes stereospecifically the conversion of dihydroxyacetone phosphate (DHAP) to D-glyceraldehyde-3-phosphate (G3P).
  Evidence for the pathway: by sequence model

Pathway: gluconeogenesis (carbohydrate biosynthesis) in Clostridium botulinum (strain ATCC 19397 / Type A).
